A compound

Properties:
  Formula: C70H108N2O20
  Exact mass: 1296.7495
  Mol weight: 1297.6079
  Sequence: 0 4ak  1 Mak  2 Mad  3 Mak  4 Mak  5 Mak  6 Mak  7 Mad  8 Mak 9 Mak  10 Mak  11 Man  12 Mtk  13 Mad  14 Mad  15 Mad  16 Mad 17 Mad  18 Mak  19 Mtk  20 Mtd  21 Mae  22 Mad  23 Mad  24 Mad 25 Mad  26 Man
  Type: PK
  Organism: Streptomyces aizunensis
  Gene: 0-5 orf9 [UP:Q52V46]; 6-7 orf10 [UP:Q52V45]; 8-11 orf11 [UP:Q52V44]; 12 orf12 [UP:Q52V47]; 13-15 orf13 [UP:Q52V53]; 16-18 orf14 [UP:Q52V52]; 19-20 orf15 [UP:Q52V51]; 21-24 orf16 [UP:Q52V50]; 25-26 orf17 [UP:Q52V49]

Name of this compound: ECO 02301
KEGG compound C15717

Cross-references:
  PubChem: 47205043
  ChEBI: 80047
  NIKKAJI: J2.176.155I
